Organism: Salmonella typhi

Sub-pathway: NH(3) and pyruvate from D-alanine
Step 1 of 1: D-amino acid dehydrogenase, gene dadA (STY1931), UniProt Q8Z687, EC 1.4.99.-
  a D-alpha-amino acid + A + H2O = a 2-oxocarboxylate + AH2 + NH4(+) [RHEA:18125]
  Cofactors: FAD
  Location: Cell inner membrane; Peripheral membrane protein
  Function: Oxidative deamination of D-amino acids.

Pathway: D-alanine degradation (amino-acid degradation) in Salmonella typhi.
